an aliphatic amine (cpd39992) in ModelSEED biochemistry

formula CH5NR, charge 1; SMILES *C[NH3+]

Synonyms: primary aliphatic ammonium cation; primary aliphatic ammonium cations; primary aliphatic ammonium ions

ChEBI 58001

Consumed in:
- H2O + O2 + an aliphatic amine <=> NH3 + H2O2 + an_aldehyde (rxn49036)
- H2O + an aliphatic amine + 2 Fe(III)-[cytochrome c550] <=> NH3 + 2 H+ + an_aldehyde + 2 Fe(II)-[cytochrome c550] (rxn49441)
- H2O + Sulfur-Acceptors + an aliphatic amine <=> NH3 + 2 H+ + Donor-H2 + an_aldehyde (rxn53081)